Acetolactate synthase isozyme 3 small subunit (ilvH, PA4695); also called ALS-III, Acetohydroxy-acid synthase III small subunit, AHAS-III

Organism: Pseudomonas aeruginosa PAO1
General function: Involved in acetolactate synthase activity
Specific function: 2 pyruvate = 2-acetolactate + CO(2)

Metabolites:
(S)-2-Acetolactate; 2-Aceto-2-hydroxy-butyrate; 2-Acetolactate; 2-Ketobutyric acid; Carbon dioxide; Hydrogen ion; Pyruvic acid; Thiamine pyrophosphate

Gene Ontology:
Function: acetolactate synthase activity; amino acid binding; binding; carboxylic acid binding; catalytic activity; transferase activity; transferase activity, transferring aldehyde or ketonic groups
Process: branched chain family amino acid biosynthetic process; cellular amino acid and derivative metabolic process; cellular amino acid biosynthetic process; cellular amino acid metabolic process; cellular metabolic process; metabolic process